Reaction: NAD+ + Threo-beta-phenylserine <-> NADH + H+ + 2-Amino-3-phenyl-3-oxopropionate (SABIO-RK)

Escherichia coli: L-threonine 3-dehydrogenase (EC 1.1.1.103), tdh (P07913). Source: L-threonine dehydrogenase. Purification and properties of the homogeneous enzyme from Escherichia coli K-12 (PMID 6780553).
  - Threo-beta-phenylserine + NAD+ => H+ + NADH + 2-Amino-3-phenyl-3-oxopropionate; Vmax 2.85e-05 mol s^-1 g^-1, concentration(Threo-beta-phenylserine) 0.125 M, concentration(NAD+) 0.005 M